Type: antibody
Organism: Homo sapiens

Targets:
[this antibody] down-regulates the activity of MS4A1 by binding. PMID 27497027

Regulator: ibritumomab tiuxetan
Identifier: DB00078